MNXR111203: (9S,10S)-10-hydroxy-9-(phosphonooxy)octadecanoate phosphohydrolase

Reaction: (9S,10S)-10-hydroxy-9-(phosphooxy)octadecanoate + H2O = (9S,10S)-9,10-dihydroxyoctadecanoate + phosphate
Mass and charge balanced.
Compounds:
- (9S,10S)-10-hydroxy-9-(phosphooxy)octadecanoate (MNXM1103422; chebi:58796), C18H34O7P, charge -3, SMILES CCCCCCCC[C@H](O)[C@H](CCCCCCCC(=O)[O-])OP(=O)([O-])[O-]
- H2O (WATER; mnx:WATER), H2O, charge 0, SMILES [H]O[H]
- (9S,10S)-9,10-dihydroxyoctadecanoate (MNXM1105809; chebi:58797), C18H35O4, charge -1, SMILES CCCCCCCC[C@H](O)[C@@H](O)CCCCCCCC(=O)[O-]
- phosphate (MNXM9; chebi:43474), HO4P, charge -2, SMILES [H]OP(=O)([O-])[O-]
EC numbers: 3.1.3.76 (lipid-phosphate phosphatase)

The same reaction in each source database:
- KEGG R07582 ((9S,10S)-10-hydroxy-9-(phosphonooxy)octadecanoate phosphohydrolase): (9S,10S)-10-Hydroxy-9-(phosphonooxy)octadecanoate + H2O <=> (9S,10S)-9,10-Dihydroxyoctadecanoate + Orthophosphate
- MetaCyc 3.1.3.76-RXN: (9S,10S)-10-hydroxy-9-(phosphooxy) octadecanoate + H2O => (9S,10S)-9,10-dihydroxyoctadecanoate + phosphate
- Rhea 16537: (9S,10S)-10-hydroxy-9-(phosphooxy)octadecanoate + H2O = (9S,10S)-9,10-dihydroxyoctadecanoate + phosphate
- ModelSEED rxn07413 ((9S,10S)-10-hydroxy-9-(phosphonooxy)octadecanoate phosphohydrolase; R07582; dihydroxy fatty acid phosphatase; hydroxy fatty acid phosphatase; hydroxy lipid phosphatase; lipid-phosphate phosphatase; sEH (ambiguous); soluble epoxide hydrolase (ambiguous)): H2O + (9S,10S)-10-Hydroxy-9-(phosphonooxy)octadecanoate = Phosphate + (9S,10S)-9,10-Dihydroxyoctadecanoate
